# RNF208 (ring finger protein 208)

Organism: Homo sapiens
Source: UbiBrowser, known E3 ligase substrates

E3 family: RING

Substrates (1):
- VIM (vimentin): Mechanistically, RNF208 specifically polyubiquitinated the Lys97 residue within the head domain of Vimentin through interaction with the Ser39 residue of phosphorylated Vimentin, which exists as a soluble form, eventually facilitating proteasomal degradation of Vimentin; PMID 31862882
